Mycinamicin biosynthetic pathway (A) and organization of mycinamicin biosynthetic gene cluster (B)
Function of Cytochrome P450 Enzymes MycCI and MycG in Micromonospora griseorubida, a Producer of the Macrolide Antibiotic Mycinamicin. Yojiro Anzai, et al. Antimicrob Agents Chemother. 2012 Jul;56(7):3648-3656. PMC3393388, Fig 1

Mycinamicin biosynthetic pathway (A) and organization of mycinamicin biosynthetic gene cluster (B). The pathway from M-I to M-II is absent in M. griseorubida because there is no P450 enzyme which catalyzes hydroxylation at C-14 on M-I. Oxidative functionalities set up by cytochrome P450 enzymes are highlighted. Color codes in the myc gene cluster are as follows: black, cytochrome P450 genes; gray, mycinamicin biosynthetic genes shown in the biosynthetic pathway; and white, deoxysugar biosynthetic genes and the self-resistance gene. Me, methyl.
